Reaction: O2 + 2-Oxoglutarate + 6,7-Dehydrohyoscyamine <-> CO2 + Succinate + Scopolamine (SABIO-RK)

Hyoscyamus niger: hyoscyamine (6S)-dioxygenase (EC 1.14.11.11), H6H (P24397). Source: Purification and characterization of hyoscyamine 6 beta-hydroxylase from root cultures of Hyoscyamus niger L. Hydroxylase and epoxidase activities in the enzyme preparation (PMID 3569262).
  - O2 + 6,7-Dehydrohyoscyamine + 2-Oxoglutarate => CO2 + Succinate + Scopolamine; tissue root; activated by L-Ascorbate, Catalase; cofactor Fe2+; pH 7.8, 30 °C; concentration(unknown compound) 2.4 mg/ml, Vmax 2.1e-06 katal g^-1, concentration(Fe2+) 0.0004 M, concentration(L-Ascorbate) 0.004 M, Km(6,7-Dehydrohyoscyamine) 1e-05 M, concentration(6,7-Dehydrohyoscyamine) 1e-05 to 0.0002 M, concentration(2-Oxoglutarate) 0.001 M, concentration(Catalase) 2 mg/ml